Pathway figure: Gene network of 32 genes with pathway level expression change and mutation via GeneMANIA
Paper: Pathway-Driven Discovery of Rare Mutational Impact on Cancer. TaeJin Ahn, et al. Biomed Res Int. 2014;2014:171892. PMC4026869, Figure 6
Possible Homo sapiens genes, matched automatically to the figure's text: SKP2, EHHADH, PIK3CB, EFNB1, COL17A1, APPL1, DSP, AKT2, AKT3, EGFR, BRAF, GRB2, MTBP, RPL11, MAP2K7, MDM2, EZR, MAP2K4, PLAU, HRAS, TSC2, RPS6KA3, IKBKB, PDGFB, ITPR3, MSN, THBS1, DACH2

Caption: Gene network of 32 genes with pathway level expression change and mutation via GeneMANIA. Two approved drugs (sorafenib and arsenic trioxide) are associated with functional network of 32 genes. Pink edges indicate physical interaction of genes, and grey edges indicate genes that drugs are affecting.
